MNXR169251: arachidonate 5-lipoxygenase

Reaction: (5S)-hydroperoxy-(15S)-hydroxy-(6E,8Z,11Z,13E)-eicosatetraenoate = (15S)-hydroxy-(5Z,8Z,11Z,13E)-eicosatetraenoate + O2
Mass and charge balanced.
Compounds:
- (5S)-hydroperoxy-(15S)-hydroxy-(6E,8Z,11Z,13E)-eicosatetraenoate (MNXM163042; chebi:131564), C20H31O5, charge -1, SMILES CCCCC[C@H](O)/C=C/C=C\C/C=C\C=C\[C@H](CCCC(=O)[O-])OO
- (15S)-hydroxy-(5Z,8Z,11Z,13E)-eicosatetraenoate (MNXM2059; chebi:57409), C20H31O3, charge -1, SMILES CCCCC[C@H](O)/C=C/C=C\C/C=C\C/C=C\CCCC(=O)[O-]
- O2 (MNXM735438; chebi:15379), O2, charge 0, SMILES O=O
EC numbers: 1.13.11.34 (arachidonate 5-lipoxygenase)

The same reaction in each source database:
- MetaCyc RXN-20578: 15(S)-HETE + dioxygen => (5S,6E,8Z,11Z,13E,15S)-5-hydroperoxy-15-hydroxyicosa-6,8,11,13-tetraenoate
- Rhea 48624: (15S)-hydroxy-(5Z,8Z,11Z,13E)-eicosatetraenoate + O2 = (5S)-hydroperoxy-(15S)-hydroxy-(6E,8Z,11Z,13E)-eicosatetraenoate
